Organism: Mus musculus

Receptors in cell-cell communication lists:
- [this ligand]: listed by CellChatDB v2; PCDH signalling; cell-cell contact; PMID 35253643, 32694982

Ligand: Pcdhac2